The MKK6-p38G pathway participates in the DNA damage checkpoint
Involvement of the MKK6-p38γ Cascade in γ-Radiation-Induced Cell Cycle Arrest. Xiaofei Wang, et al. Mol Cell Biol. 2000 Jul;20(13):4543-4552. PMC85840, FIG. 10

The MKK6-p38γ pathway participates in the DNA damage checkpoint. See text for details.

Text mining of the figure suggests these Homo sapiens genes: ATM, POLD1, CDC25C, CDS1, MAP2K6
